EC 2.7.7.32: galactose-1-phosphate thymidylyltransferase

Other names: dTDP-galactose diphosphorylase; dTDP-galactose pyrophosphorylase
Class: Transferases (EC 2.-.-.-) > Transferring phosphorus-containing groups (EC 2.7.-.-) > Nucleotidyltransferases (EC 2.7.7.-)
Reaction catalysed:
- alpha-D-galactose 1-phosphate + dTTP + H(+) = dTDP-D-galactose + diphosphate
Rhea reactions: alpha-D-galactose 1-phosphate + dTTP + H(+) = dTDP-D-galactose + diphosphate (RHEA:17165)
